2-toluidine
Homo sapiens, Comparative Toxicogenomics Database, MeSH C023622

2-toluidine results in increased expression of protein:
- CYP3A4 (PMID 36870411)
- H2AX (PMID 35279910)

2-toluidine results in increased expression of mRNA:
- CYP3A4 (PMID 36870411)

Interactions in context:
- [MPO protein co-treated with Hydrogen Peroxide co-treated with 5,5-dimethyl-1-pyrroline-1-oxide] results in increased metabolism of 2-toluidine (PMID 20199096)
- [[MPO protein co-treated with Hydrogen Peroxide co-treated with 5,5-dimethyl-1-pyrroline-1-oxide] results in increased metabolism of 2-toluidine] which results in increased expression of MPO protein modified form (PMID 20199096)
